Caption: Biosynthesis of avermectin. (A) The avermectin biosynthesis gene cluster 82 kb. White, the genes involved in the formation of avermectin aglycones; black, the genes involved in glycosylation of the aglycones; gray, the regulator gene; dash line, the gene that is not involved in the biosynthesis of avermectin. (B) The avermectin biosynthetic pathway.
Paper: Interrogation of Streptomyces avermitilis for efficient production of avermectins. Jinsong Chen, et al. Synth Syst Biotechnol. 2016 Mar;1(1):7-16. PMC5640586, F2
Pathway figure: Biosynthesis of avermectin
